Valine, leucine, and isoleucine metabolism in Escherichia coli IAI1
Subsystem of iECIAI1_1343, a genome-scale metabolic model of Escherichia coli IAI1. It holds 16 reactions and 15 genes.
The model file names no subsystems; reactions are grouped by the subsystem or pathway that their identifiers have in BiGG, VMH, KEGG or MetaCyc, so a group may be only a fragment of its pathway.

reaction | equation | compartment | EC | gene rule | PMID
DHAD1: Dihydroxy-acid dehydratase (2,3-dihydroxy-3-methylbutanoate) | (R)-2,3-Dihydroxy-3-methylbutanoate -> 3-Methyl-2-oxobutanoate + H2O | cytosol | 4.2.1.9 | ilvD | -
IPPS: 2-isopropylmalate synthase | 3-Methyl-2-oxobutanoate + Acetyl-CoA + H2O -> 3-Carboxy-3-hydroxy-4-methylpentanoate + CoA + H+ | cytosol | 2.3.3.13 | leuA | -
IPPMIb: 2-isopropylmalate hydratase | 2-Isopropylmaleate + H2O <-> 3-Carboxy-3-hydroxy-4-methylpentanoate | cytosol | 4.2.1.33 | leuD and leuC | -
VALTA: Valine transaminase | 2-Oxoglutarate + L-Valine <-> 3-Methyl-2-oxobutanoate + L-Glutamate | cytosol | 2.6.1.42, 2.6.1.6 | ilvE | -
VPAMTr_copy1: Valine-pyruvate aminotransferase | 3-Methyl-2-oxobutanoate + L-Alanine <-> Pyruvate + L-Valine | cytosol | 2.6.1.66 | avtA | -
ACHBS: 2-aceto-2-hydroxybutanoate synthase | 2-Oxobutanoate + H+ + Pyruvate -> (S)-2-Aceto-2-hydroxybutanoate + CO2 | cytosol | 2.2.1.6 | (ilvN and ilvB) or (ilvI and ilvH) | -
KARA2: Ketol-acid reductoisomerase (2-Acetolactate) | (S)-2-Aceto-2-hydroxybutanoate + H+ + NADPH <-> (R)-2,3-Dihydroxy-3-methylpentanoate + NADP+ | cytosol | 1.1.1.86 | ilvC | -
DHAD2: Dihydroxy-acid dehydratase (2,3-dihydroxy-3-methylpentanoate) | (R)-2,3-Dihydroxy-3-methylpentanoate -> (S)-3-Methyl-2-oxopentanoate + H2O | cytosol | 4.2.1.9 | ilvD | -
ILETA: Isoleucine transaminase | 2-Oxoglutarate + L-Isoleucine <-> (S)-3-Methyl-2-oxopentanoate + L-Glutamate | cytosol | 2.6.1.42 | ilvE | -
LEUTAi: Leucine transaminase (irreversible) | 4-Methyl-2-oxopentanoate + L-Glutamate -> 2-Oxoglutarate + L-Leucine | cytosol | 2.6.1.42, 2.6.1.6, 2.6.1.67 | ilvE or tyrB | -
ACLS: Acetolactate synthase | H+ + 2 Pyruvate -> (S)-2-Acetolactate + CO2 | cytosol | 2.2.1.6 | (ilvN and ilvB) or (ilvI and ilvH) | -
KARA1: Ketol-acid reductoisomerase (2,3-dihydroxy-3-methylbutanoate) | (R)-2,3-Dihydroxy-3-methylbutanoate + NADP+ <-> (S)-2-Acetolactate + H+ + NADPH | cytosol | 1.1.1.86, 1.1.1.383 | ilvC | -
IPMD: 3-isopropylmalate dehydrogenase | 3-Carboxy-2-hydroxy-4-methylpentanoate + NAD+ -> 3-Carboxy-4-methyl-2-oxopentanoate + H+ + NADH | cytosol | 1.1.1.85 | leuB | -
OMCDC: 2-Oxo-4-methyl-3-carboxypentanoate decarboxylation | 3-Carboxy-4-methyl-2-oxopentanoate + H+ -> 4-Methyl-2-oxopentanoate + CO2 | cytosol | 1.1.1.85 | none (spontaneous) | -
IPPMIa: 3-isopropylmalate dehydratase | 3-Carboxy-2-hydroxy-4-methylpentanoate <-> 2-Isopropylmaleate + H2O | cytosol | 4.2.1.33 | leuD and leuC | -
THRD_L: L-threonine deaminase | L-Threonine -> 2-Oxobutanoate + Ammonium | cytosol | 4.3.1.19 | tdcB or ilvA | -

Genes: ilvN, ilvB, ilvI, ilvH, ilvD, ilvE, leuB, leuD, leuC, leuA, tdcB, ilvA, ilvC, tyrB, avtA